Proximal tubule transporters
Rattus norvegicus pathway, WikiPathways WP3881
Classified as: ion transport pathway; nephron tubule epithelial cell; transport pathway; regulatory pathway; epithelial cell of proximal tubule; kidney proximal convoluted tubule epithelial cell

The proximal tubule of the nephron reabsorbs approximately two-thirds of the Na filtered through the glomerulus. Na extrusion from the cell by the basolateral Na/K-ATPase provides the gradient for apical Na entry, and for reabsorption of  glucose, phosphate, amino acids and other component of the ultrafiltrate. This pathway organizes several of the transporters present in the proximal tubule by their function and it is based in deep-sequencing and physiological data.


Also drawn, without a connecting line: NHE3 (Slc9a3); NaPi-2a (Slc34a1); Atp6v0a1; Atp6v1a; NHE3 RegP1 (Nherf1); NaPi-2b (Slc34a2); Atp6v0a2; Atp6v1b1; NHE3 RegP2 (Nherf2); Pit-2 (Slc20a2); Atp6v0a4; Atp6v1b2; NHE8 (Slc9a8); NAS1 (Slc13a1); Atp6v0b; Atp6v1c1; NBC (Slc4a4); Atp6v0c; Atp6v1d; NaDC-1 (Slc13a2); Atp6v0d1; Atp6v1e1; CA II (Ca2); NaDC-3 (Slc13a3); Atp6v0d2; Atp6v1f; CA XII (Ca12); Atp6v0e1; Atp6v1g1; CA IV (Ca4); Atp6v0e2; Atp6v1g3; CA VII (Ca7); Atp6v1h; Atp1a1; CA XIV (Ca14); Atp1b1; CA XV (Ca15); Atp1b3; Gamma 1 (Fxyd2); B*AT1 (Slc6a19); BAT-1 (Slc7a9); CHIF (Fxyd4); PAT1 (Slc26a6); E. Glutam. Tr. (Slc1a1); LAT1-4F2hc (Slc7a7); SAT1 (Slc26a1); SNAT7 (Slc38a7); LAT3-4F2hc (Slc7a8); OAT1 (Slc22a6); LAT3-4F2hc (Slc7a6); TAT1 (Slc16a10); OAT3 (Slc22a8); OCTN2 (Slc22a5)

Gene products (54): Slc9a3, Nherf1, Nherf2, Slc9a8, Ca2, Ca7, Ca4, Ca12, Ca14, Ca15, Slc26a6, Slc26a1, Slc22a6, Slc22a8, Slc34a1, Slc34a2, Slc20a2, Slc13a1, Slc4a4, Slc13a2, Slc13a3, Atp1a1, Atp1b1, Atp1b3, Fxyd2, Fxyd4, Slc6a19, Slc1a1, Slc38a7, Slc7a6, Slc22a5, Slc7a9, Slc7a7, Slc7a8, Slc16a10, Atp6v1a, Atp6v1b1, Atp6v1b2, Atp6v1c1, Atp6v1d, Atp6v1e1, Atp6v1f, Atp6v1g1, Atp6v1g3, Atp6v1h, Atp6v0a1, Atp6v0a2, Atp6v0a4, Atp6v0b, Atp6v0c, Atp6v0d1, Atp6v0d2, Atp6v0e1, Atp6v0e2

Diagram labels: Na+ / H+ Exchange; Na-Anion Cotransport; H-ATPase V0 Subunits; H-ATPase V1 Subunits; Carbonic Anhydrases; Na/K-ATPase Subunits; Na-dependent Amino Acids Transport; Na-independent Amino Acids Transport; Anion Exchange
References:
- Purkerson JM et al. (2007) The role of carbonic anhydrases in renal physiology. Kidney Int. PMID 17164835
- Markovich D et al. (2007) Specificity and regulation of renal sulfate transporters. Annu Rev Physiol. PMID 17002596
- Curthoys NP et al. (2014) Proximal tubule function and response to acidosis. Clin J Am Soc Nephrol. PMID 23908456
- Lee JW et al. (2015) Deep Sequencing in Microdissected Renal Tubules Identifies Nephron Segment-Specific Transcriptomes. J Am Soc Nephrol. PMID 25817355